MIBiG BGC0000920: polyhydroxyalkanoates

Organism: Bacillus cereus (NCBI taxon 1396)
Biosynthetic class: other
Locus: DQ486135.1
Annotation: completeness unknown, quality questionable.

Compounds
- polyhydroxyalkanoates

Genes, in cluster order
- phaR (ABF29869.1; 160 aa, + strand): PhaR
- phaC (ABF29870.1; 361 aa, + strand): PhaC. predicted role: biosynthetic, additional; domains PF00561

References: PMID 17016742